EC 1.21.3.7: tetrahydrocannabinolic acid synthase (BRENDA)
Reaction: cannabigerolate + O2 = DELTA9-tetrahydrocannabinolate + H2O2
Class: Oxidoreductases > Catalysing the reaction X-H + Y-H = X-Y > With oxygen as acceptor
Synonyms: DELA1-THCA synthase, DELTA1-tetrahydrocannabinolic acid synthase, tetrahydrocannabinolic acid synthase, tetrahydrocannabinolic-acid synthase, THCA synthase
MetaCyc pathways: cannabinoid biosynthesis

Shoyama, Y.; Takeuchi, A.; Taura, F.; Tamada, T.; Adachi, M.; Kuroki, R.; Shoyama, Y.; Morimoto, S. Crystallization of Delta1-tetrahydrocannabinolic acid (THCA) synthase from Cannabis sativa (2005), Acta Crystallogr. Sect. F, 61, 799-801.
Organisms: Cannabis sativa
Protein: THCAS (Q8GTB6)
Substrates and products: cannabigerolate + O2 -> DELTA9-tetrahydrocannabinolate + H2O2
Post-translational modification: glycoprotein (the enzyme possesses at least eight potential N-linked glycosylation sites)
Subunits: x * 60000, SDS-PAGE; x * 58600, calculated from amino acid sequence
Molecular weight: 58600 Da (x * 58600, calculated from amino acid sequence); 60000 Da (x * 60000, SDS-PAGE)
Crystal structure: sitting drop vapor diffusion method, in 0.09 M HEPES buffer pH 7.5 containing 1.26 M sodium citrate
Cloning: expressed in Sf9 insect cells
Purification: Toyopearl CM-650 column chromatography, gel filtration
Names used: DELTA1-tetrahydrocannabinolic acid synthase; THCA synthase

Taura, F.; Dono, E.; Sirikantaramas, S.; Yoshimura, K.; Shoyama, Y.; Morimoto, S. Production of DELTA1-tetrahydrocannabinolic acid by the biosynthetic enzyme secreted from transgenic Pichia pastoris (2007), Biochem. Biophys. Res. Commun., 361, 675-680.
Organisms: Cannabis sativa
Substrates and products: cannabigerolate + O2 -> DELTA9-tetrahydrocannabinolate + H2O2 (about 98% conversion rate in 24 h)
KM: 0.131 mM for cannabigerolate (recombinant enzyme, in 100 mM sodium citrate (pH 5.5), at 30°C)
kcat: 0.888 s-1 for cannabigerolate (recombinant enzyme, in 100 mM sodium citrate (pH 5.5), at 30°C)
kcat/KM: 6.78 mM-1 s-1 for cannabigerolate (recombinant enzyme, in 100 mM sodium citrate (pH 5.5), at 30°C)
Specific activity: 0.078 µmol/min/mg (unpurified recombinant enzyme, in 100 mM sodium citrate (pH 5.5), at 30°C); 0.41 µmol/min/mg (recombinant enzyme after 5250fold purification, in 100 mM sodium citrate (pH 5.5), at 30°C)
Expression: up-regulated (the secreted enzyme activity in Pichia pastoris cultures is increased to 472% in the presence of 0.5% (w/v) casamino acids, 277% in the presence of proteinase inhibitors (10 mg/l 4-(2-aminoethyl) benzensulfonyl fluoride, 1 mg/l pepstatin A, and 1 mg/l E-64), 226% in the presence of 10 mg/ml FAD, 248% in the presence of 10 mg/ml FMN, 323% in the presence of 10 mg/ml riboflavin, and 298% in the presence of 1% (v/v) methanol)
Post-translational modification: glycoprotein (the enzyme contains seven possible Asn glycosylation sites. Endoglycosidase treatment affords a deglycosylated enzyme with more catalytic activity than that of the glycosylated form)
Subunits: x * 58600, mature enzyme, calculated from amino acid sequence; x * 59000, deglycosylated enzyme, SDS-PAGE; x * 79000, glycosylated enzyme, SDS-PAGE
Molecular weight: 58600 Da (x * 58600, mature enzyme, calculated from amino acid sequence); 59000 Da (x * 59000, deglycosylated enzyme, SDS-PAGE); 79000 Da (x * 79000, glycosylated enzyme, SDS-PAGE)
Cloning: expressed in the methylotrophic Pichia pastoris strain SMD1168h
Purification: hydroxylapatite column chromatography
Names used: DELTA1-tetrahydrocannabinolic acid synthase; THCA synthase

Taura, F. Studies on tetrahydrocannabinolic acid synthase that produces the acidic precursor of tetrahydrocannabinol, the pharmacologically active cannabinoid in marijuana (2009), Drug Discov. Ther., 3, 83-87.
Organisms: Cannabis sativa
Substrates and products: cannabigerolate + O2 -> DELTA9-tetrahydrocannabinolate + H2O2 (maximum conversion rate of about 98% in 24 h)
Cofactors: FAD (the enzyme contains covalently attached FAD at a molar ratio of FAD to protein of 1:1); the enzyme does not require any cofactors or coenzymes
Metals and ions: the enzyme does not require any metal ions for activity
Function: metabolism (key enzyme in the synthesis of tetrahydrocannabinolate)
Subunits: monomer (1 * about 75000, SDS-PAGE)
Molecular weight: 76000 Da (about 76000 Da, gel filtration)
Cloning: expressed using a baculovirus insect expression system and expressed in transgenic Nicotiana tabacum hairy roots and methylotrophic yeast Pichia pastoris
Purification: DE-52 column chromatography, phenyl Sepharose CL-4B column chromatography, and hydroxylapatite column chromatography
Names used: THCA synthase

Taura, F.; Sirikantaramas, S.; Shoyama, Y.; Yoshikai, K.; Shoyama, Y.; Morimoto, S. Cannabidiolic-acid synthase, the chemotype-determining enzyme in the fiber-type Cannabis sativa (2007), FEBS Lett., 581, 2929-2934.
Organisms: Cannabis sativa
Substrates and products: cannabigerolate + O2 => DELTA9-tetrahydrocannabinolate + H2O2
Cofactors: FAD
Names used: tetrahydrocannabinolic-acid synthase; THCA synthase

Taura, F.; Morimoto, S.; Shoyama, Y.; Mechoulam, R. First direct evidence for the mechanism of DELTA1-tetrahydrocannabinolic acid biosynthesis (1995), J. Am. Chem. Soc., 117, 9766-9767.
Organisms: Cannabis sativa
Protein: Mexican strain
Substrates and products: cannabigerolate + O2 -> DELTA9-tetrahydrocannabinolate + H2O2 (best substrate); cannabinerolate + O2 -> DELTA9-tetrahydrocannabinolate + H2O2; cannabigerol and cannabinero are no substrates
Cofactors: NAD+, NADP+, FAD, and FMN do not stimulate the enzyme activity
Metals and ions: the enzyme is not influenced by Ca2+, Mg2+ and Mn2+
Inhibitors (-): Fe3+ (91% residual activity at 2 mM Fe3+); Hg2+ (strong inhibitor, 4% residual activity at 2 mM Hg2+)
KM: 0.134 mM for cannabigerolate (at pH 6.0, temperature not specified in the publication); 0.254 mM for cannabinerolate (at pH 6.0, temperature not specified in the publication)
Source tissue: leaf bud
Subunits: monomer (1 * 75000, SDS-PAGE)
Molecular weight: 74000 Da (gel filtration); 75000 Da (1 * 75000, SDS-PAGE)
pH optimum: 5.5-6
pI: 6.4 (isoelectric focusing)
Purification: diethylaminoethyl-cellulose column chromatography, phenyl Sepharose CL-4B column chromatography, and hydroxylapatite column chromatography
Names used: DELA1-THCA synthase; DELTA1-tetrahydrocannabinolic acid synthase

Sirikantaramas, S.; Morimoto, S.; Shoyama, Y.; Ishikawa, Y.; Wada, Y.; Shoyama, Y.; Taura, F. The gene controlling marijuana psychoactivity: molecular cloning and heterologous expression of DELTA1-tetrahydrocannabinolic acid synthase from Cannabis sativa L. (2004), J. Biol. Chem., 279, 39767-39774.
Organisms: Cannabis sativa
Protein: THCAS (Q8GTB6) (Mexican strain)
Substrates and products: cannabigerolate + O2 => DELTA9-tetrahydrocannabinolate + H2O2
Cofactors: FAD (the enzyme contains covalently attached FAD cofactor at a molar ratio of FAD to protein of 1:1)
KM: 0.446 mM for cannabigerolate (mutant enzyme R108A, in 100 mM sodium citrate buffer (pH 5.0), at 30°C); 0.54 mM for cannabigerolate (wild type enzyme, in 100 mM sodium citrate buffer (pH 5.0), at 30°C); 0.783 mM for cannabigerolate (mutant enzyme R110A, in 100 mM sodium citrate buffer (pH 5.0), at 30°C)
kcat: 0.043 s-1 for cannabigerolate (mutant enzyme R108A, in 100 mM sodium citrate buffer (pH 5.0), at 30°C); 0.075 s-1 for cannabigerolate (mutant enzyme R110A, in 100 mM sodium citrate buffer (pH 5.0), at 30°C); 0.3 s-1 for cannabigerolate (wild type enzyme, in 100 mM sodium citrate buffer (pH 5.0), at 30°C)
kcat/KM: 0.096 mM-1 s-1 for cannabigerolate (mutant enzyme R108A, in 100 mM sodium citrate buffer (pH 5.0), at 30°C); 0.096 mM-1 s-1 for cannabigerolate (mutant enzyme R110A, in 100 mM sodium citrate buffer (pH 5.0), at 30°C); 0.556 mM-1 s-1 for cannabigerolate (wild type enzyme, in 100 mM sodium citrate buffer (pH 5.0), at 30°C)
Source tissue: leaf
Post-translational modification: glycoprotein (the enzyme contains eight possible Asn glycosylation sites)
Variants: H114A (the inactive mutant contains no FAD); H208A (the mutant shows 94% wild type activity); H92A (the mutant shows 87% wild type activity); R108A (the mutant shows 13% wild type activity); R110A (the mutant shows 10% wild type activity)
Subunits: x * 60000, recombinant enzyme, SDS-PAGE; x * 75000, native enzyme, SDS-PAGE; x * 58597, mature protein, calculate from amino acid sequence
Molecular weight: 58597 Da (x * 58597, mature protein, calculate from amino acid sequence); 60000 Da (x * 60000, recombinant enzyme, SDS-PAGE); 75000 Da (x * 75000, native enzyme, SDS-PAGE)
Cloning: using a baculovirus-Sf9 insect cell expression system and expressed in Nicotiana tabacum hairy roots
Purification: hydroxylapatite column chromatography
Names used: DELTA1-tetrahydrocannabinolic acid synthase; THCA synthase

Shoyama, Y.; Tamada, T.; Kurihara, K.; Takeuchi, A.; Taura, F.; Arai, S.; Blaber, M.; Shoyama, Y.; Morimoto, S.; Kuroki, R. Structure and function of DELTA1-tetrahydrocannabinolic acid (THCA) synthase, the enzyme controlling the psychoactivity of Cannabis sativa (2012), J. Mol. Biol., 423, 96-105.
Organisms: Cannabis sativa
Substrates and products: cannabigerolate + O2 -> DELTA9-tetrahydrocannabinolate + H2O2
Cofactors: FAD
Function: physiological function (a key enzyme controlling the psychoactivity of cannabis)
Variants: E442Q (the enzyme shows 85% of wild type activity); H114A (the mutation completely abolishes enzymatic activity); H292A (the enzyme shows 5% of wild type activity); Y417F (the enzyme shows 42% of wild type activity); Y484F (the mutation completely abolishes enzymatic activity)
Subunits: monomer
Cloning: expressed in Sf9 insect cells
Names used: DELTA1-tetrahydrocannabinolic acid synthase; THCA synthase

Sirikantaramas, S.; Taura, F.; Tanaka, Y.; Ishikawa, Y.; Morimoto, S.; Shoyama, Y. Tetrahydrocannabinolic acid synthase, the enzyme controlling marijuana psychoactivity, is secreted into the storage cavity of the glandular trichomes (2005), Plant Cell Physiol., 46, 1578-1582.
Organisms: Cannabis sativa
Localisation: extracellular
Source tissue: secretory cell; seed; trichome (the enzyme is localized to and functions in the storage cavity of glandular trichomes)
Cloning: expressed in Nicotiana tabacum BY-2 cells
Names used: tetrahydrocannabinolic acid synthase; THCA synthase

Cascini, F.; Passerotti, S.; Boschi, I. Analysis of THCA synthase gene expression in cannabis: a preliminary study by real-time quantitative PCR (2013), Forensic Sci. Int., 231, 208-212.
Organisms: Cannabis sativa
Source tissue: leaf (fresh leaves from young cannabis plants display the lowest tetrahydrocannybinolic acid synthase gene expression); samples composed of a mixture of leaves and tops of fresh adult cannabis plants and seized marijuana display the highest lowest tetrahydrocannybinolic acid synthase gene expression

Alaoui, M.A.; Ibrahimi, A.; Semlali, O.; Tarhda, Z.; Marouane, M.; Najwa, A.; Soulaymani, A.; Fahime, E.E. Affinity comparison of different THCA synthase to CBGA using modeling computational approaches (2014), Bioinformation, 10, 33-38 .
Organisms: Cannabis sativa
Protein: THCAS (Q8GTB6)
Natural substrates and products: cannabigerolate + O2 -> DELTA9-tetrahydrocannabinolate + H2O2
Cofactors: FAD
Names used: DELTA1-tetrahydrocannabinolic acid synthase; THCA synthase

Zirpel, B.; Stehle, F.; Kayser, O. Production of DELTA9-tetrahydrocannabinolic acid from cannabigerolic acid by whole cells of Pichia (Komagataella) pastoris expressing DELTA9-tetrahydrocannabinolic acid synthase from Cannabis sativa L. (2015), Biotechnol. Lett., 37, 1869-1875 .
Organisms: Cannabis sativa
Protein: THCAS (Q8GTB6)
Natural substrates and products: cannabigerolate + O2 -> DELTA9-tetrahydrocannabinolate + H2O2
Temperature optimum: 50 °C
Thermal stability: 37 °C (the enzyme remains stable after 9 h at 37°C)
Cloning: expressed in Saccharomyces cerevisiae strain CEN.PK2-1C and Pichia pastoris strain PichiaPink2
Names used: DELTA9-tetrahydrocannabinolic acid synthase; THCA synthase; THCAS

Lange, K.; Poetsch, A.; Schmid, A.; Julsing, M.K. Enrichment and identification of DELTA9-tetrahydrocannabinolic acid synthase from Pichia pastoris culture supernatants (2015), Data Brief, 4, 641-649 .
Organisms: Cannabis sativa
Protein: THCAS (Q8GTB6)
Natural substrates and products: cannabigerolate + O2 -> DELTA9-tetrahydrocannabinolate + H2O2
Post-translational modification: glycoprotein
Subunits: x * 59000, non-glycosylated protein, SDS-PAGE; x * 74000, glycosylated protein, SDS-PAGE
Cloning: expressed in Pichia pastoris KM71 KE1 ccells
Names used: DELTA9-tetrahydrocannabinolic acid synthase; THCAS

Lange, K.; Schmid, A.; Julsing, M.K. DELTA9-Tetrahydrocannabinolic acid synthase production in Pichia pastoris enables chemical synthesis of cannabinoids (2015), J. Biotechnol., 211, 68-76 .
Organisms: Cannabis sativa
Protein: THCAS (Q8GTB6)
Natural substrates and products: cannabigerolate + O2 -> DELTA9-tetrahydrocannabinolate + H2O2
Post-translational modification: glycoprotein
Subunits: x * 59000, non-glycosylated protein, SDS-PAGE; x * 74000, glycosylated protein, SDS-PAGE
Cloning: expressed in Escherichia coli BL21(DE3) and Pichia pastoris MutSKM71 KE1 cells
Names used: DELTA9-tetrahydrocannabinolic acid synthase; THCA synthase; THCAS

Lange, K.; Schmid, A.; Julsing, M.K. DELTA9-Tetrahydrocannabinolic acid synthase The application of a plant secondary metabolite enzyme in biocatalytic chemical synthesis (2016), J. Biotechnol., 233, 42-48 .
Organisms: Cannabis sativa
Natural substrates and products: cannabigerolate + O2 -> DELTA9-tetrahydrocannabinolate + H2O2
Cofactors: FAD
Activators (+): BSA (the addition of BSA has a slightly positive effect on the activity of the enzyme)
Inhibitors (-): cannabigerolate (substrate inhibition)
KM: 0.0084 mM for cannabigerolate (at pH 5.0 and 30°C)
kcat: 0.308 s-1 for cannabigerolate (at pH 5.0 and 30°C)
Subunits: x * 59000, SDS-PAGE
Cloning: expressed in Pichia pastoris KM71 KE1 cells
Names used: DELTA9-tetrahydrocannabinolic acid synthase; THCAS

Zirpel, B.; Degenhardt, F.; Martin, C.; Kayser, O.; Stehle, F. Engineering yeasts as platform organisms for cannabinoid biosynthesis (2017), J. Biotechnol., 259, 204-212 .
Organisms: Cannabis sativa
Natural substrates and products: cannabigerolate + O2 -> DELTA9-tetrahydrocannabinolate + H2O2
Cloning: expressed in Saccharomyces cerevisiae and Komagataella phaffii
Names used: THCA synthase; THCAS

Cirovic, N.; Kecmanovic, M.; Keckarevic, D.; Keckarevic Markovic, M. Differentiation of Cannabis subspecies by THCA synthase gene analysis using RFLP (2017), J. Forensic Leg. Med., 51, 81-84 .
Organisms: Cannabis sativa, Cannabis sativa subsp. indica
Protein: THCAS (Q8GTB6) (subspecies Cannabis sativa sativa) [Cannabis sativa]
Natural substrates and products: cannabigerolate + O2 -> DELTA9-tetrahydrocannabinolate + H2O2 [Cannabis sativa, Cannabis sativa subsp. indica]
Source tissue: leaf [Cannabis sativa, Cannabis sativa subsp. indica]
Names used: THCA synthase [Cannabis sativa, Cannabis sativa subsp. indica]

Onofri, C.; de Meijer, E.P.M.; Mandolino, G. Sequence heterogeneity of cannabidiolic- and tetrahydrocannabinolic acid-synthase in Cannabis sativa L. and its relationship with chemical phenotype (2015), Phytochemistry, 116, 57-68 .
Organisms: Cannabis sativa
Protein: THCAS (Q8GTB6)
Natural substrates and products: cannabigerolate + O2 -> DELTA9-tetrahydrocannabinolate + H2O2
Names used: tetrahydrocannabinolic acid-synthase; THCA synthase; THCA-synthase; THCAS